Relations of Homo sapiens LINC02145 in Comparative Toxicogenomics Database, through Pathway Commons

LINC02145 is affected by aristolochic acid A [PMID 33212167]; benzo[a]pyrene [PMID 27901495]; propofol [PMID 35238236]; valproic acid [PMID 29154799].